Signaling by alpha-MSH mediated by MC5R receptor via ERK1/2_Immunosuppression (Human)
GO-CAM causal activity model. Organism: Homo sapiens.
Gene products: MAPK1, MAPK3, MC5R, POMC

Steps, upstream to downstream:
1. receptor ligand activity, enabled by POMC [direct assay: PMID 19428994]
   input: MC5R [PMID 19428994]
   occurs in: extracellular region [PMID 8396929]
   part of: signal transduction (part of negative regulation of immune response) [GO_REF:0000024]
   directly positively regulates (+) step 2 (MC5R melanocyte-stimulating hormone receptor activity) [direct assay: PMID 8463333]

2. melanocyte-stimulating hormone receptor activity, enabled by MC5R [direct assay: PMID 19428994]
   occurs in: plasma membrane [PMID 19428994]
   part of: signal transduction (part of negative regulation of immune response) [GO_REF:0000024]
   indirectly positively regulates (+) step 4 (MAPK1 protein serine/threonine kinase activity) [direct assay: PMID 19428994]; step 3 (MAPK3 MAP kinase activity) [direct assay: PMID 19428994]

3. MAP kinase activity, enabled by MAPK3 [direct assay: PMID 8388392]
   occurs in: cytoplasm [PMID 37208329]
   part of: ERK1 and ERK2 cascade [GO_REF:0000107]

4. protein serine/threonine kinase activity, enabled by MAPK1 [direct assay: PMID 38503280]
   occurs in: cytoplasm [PMID 18794356]
   part of: ERK1 and ERK2 cascade [PMID 15850461]